methacrylaldehyde (part 13 of 27)
Homo sapiens, Comparative Toxicogenomics Database, MeSH C039175

- [Acrolein co-treated with methacrylaldehyde co-treated with Ozone] results in increased oxidation of LIMA1 mRNA (PMID 32845096)
- [Air Pollutants results in increased abundance of [Acrolein co-treated with methacrylaldehyde co-treated with alpha-pinene co-treated with Ozone]] which results in increased oxidation of LIMA1 mRNA (PMID 32699268)
- [Acrolein co-treated with methacrylaldehyde co-treated with alpha-pinene co-treated with Ozone] results in increased oxidation of LIMCH1 mRNA (PMID 32699268)
- [Acrolein co-treated with methacrylaldehyde co-treated with Ozone] results in increased oxidation of LIMCH1 mRNA (PMID 32845096)
- [Air Pollutants results in increased abundance of [Acrolein co-treated with methacrylaldehyde co-treated with alpha-pinene co-treated with Ozone]] which results in increased oxidation of LIMCH1 mRNA (PMID 32699268)
- [Acrolein co-treated with methacrylaldehyde co-treated with alpha-pinene co-treated with Ozone] results in increased expression of LIN54 mRNA (PMID 32699268)
- [Air Pollutants results in increased abundance of [Acrolein co-treated with methacrylaldehyde co-treated with alpha-pinene co-treated with Ozone]] which results in increased expression of LIN54 mRNA (PMID 32699268)
- [Acrolein co-treated with methacrylaldehyde co-treated with alpha-pinene co-treated with Ozone] results in decreased expression of LINC00472 mRNA (PMID 32699268)
- [Air Pollutants results in increased abundance of [Acrolein co-treated with methacrylaldehyde co-treated with alpha-pinene co-treated with Ozone]] which results in decreased expression of LINC00472 mRNA (PMID 32699268)
- [Acrolein co-treated with methacrylaldehyde co-treated with alpha-pinene co-treated with Ozone] results in increased expression of LINC01278 mRNA (PMID 32699268)
- [Air Pollutants results in increased abundance of [Acrolein co-treated with methacrylaldehyde co-treated with alpha-pinene co-treated with Ozone]] which results in increased expression of LINC01278 mRNA (PMID 32699268)
- [Acrolein co-treated with methacrylaldehyde co-treated with alpha-pinene co-treated with Ozone] results in increased expression of LINC-PINT mRNA (PMID 32699268)
- [Air Pollutants results in increased abundance of [Acrolein co-treated with methacrylaldehyde co-treated with alpha-pinene co-treated with Ozone]] which results in increased expression of LINC-PINT mRNA (PMID 32699268)
- [Acrolein co-treated with methacrylaldehyde co-treated with alpha-pinene co-treated with Ozone] results in increased oxidation of LMAN2L mRNA (PMID 32699268)
- [Air Pollutants results in increased abundance of [Acrolein co-treated with methacrylaldehyde co-treated with alpha-pinene co-treated with Ozone]] which results in increased oxidation of LMAN2L mRNA (PMID 32699268)
- [Acrolein co-treated with methacrylaldehyde co-treated with alpha-pinene co-treated with Ozone] results in decreased expression of and results in increased oxidation of LMNA mRNA (PMID 32699268)
- [Acrolein co-treated with methacrylaldehyde co-treated with Ozone] results in decreased expression of and results in increased oxidation of LMNA mRNA (PMID 32845096)
- [Air Pollutants results in increased abundance of [Acrolein co-treated with methacrylaldehyde co-treated with alpha-pinene co-treated with Ozone]] which results in decreased expression of and results in increased oxidation of LMNA mRNA (PMID 32699268)
- [Acrolein co-treated with methacrylaldehyde co-treated with alpha-pinene co-treated with Ozone] results in increased oxidation of LMNB1 mRNA (PMID 32699268)
- [Air Pollutants results in increased abundance of [Acrolein co-treated with methacrylaldehyde co-treated with alpha-pinene co-treated with Ozone]] which results in increased oxidation of LMNB1 mRNA (PMID 32699268)
- [Acrolein co-treated with methacrylaldehyde co-treated with alpha-pinene co-treated with Ozone] results in increased oxidation of LMO7 mRNA (PMID 32699268)
- [Air Pollutants results in increased abundance of [Acrolein co-treated with methacrylaldehyde co-treated with alpha-pinene co-treated with Ozone]] which results in increased oxidation of LMO7 mRNA (PMID 32699268)
- [Acrolein co-treated with methacrylaldehyde co-treated with alpha-pinene co-treated with Ozone] results in decreased expression of LNPEP mRNA (PMID 32699268)
- [Air Pollutants results in increased abundance of [Acrolein co-treated with methacrylaldehyde co-treated with alpha-pinene co-treated with Ozone]] which results in decreased expression of LNPEP mRNA (PMID 32699268)
- [Acrolein co-treated with methacrylaldehyde co-treated with alpha-pinene co-treated with Ozone] results in increased oxidation of LPCAT1 mRNA (PMID 32699268)
- [Air Pollutants results in increased abundance of [Acrolein co-treated with methacrylaldehyde co-treated with alpha-pinene co-treated with Ozone]] which results in increased oxidation of LPCAT1 mRNA (PMID 32699268)
- [Acrolein co-treated with methacrylaldehyde co-treated with alpha-pinene co-treated with Ozone] affects the expression of and affects the oxidation of LRBA mRNA (PMID 32699268)
- [Air Pollutants results in increased abundance of [Acrolein co-treated with methacrylaldehyde co-treated with alpha-pinene co-treated with Ozone]] which affects the expression of and affects the oxidation of LRBA mRNA (PMID 32699268)
- [Acrolein co-treated with methacrylaldehyde co-treated with Ozone] results in increased expression of LRP12 mRNA (PMID 32845096)
- [Acrolein co-treated with methacrylaldehyde co-treated with alpha-pinene co-treated with Ozone] results in increased expression of LRPPRC mRNA (PMID 32699268)
- [Air Pollutants results in increased abundance of [Acrolein co-treated with methacrylaldehyde co-treated with alpha-pinene co-treated with Ozone]] which results in increased expression of LRPPRC mRNA (PMID 32699268)
- [Acrolein co-treated with methacrylaldehyde co-treated with alpha-pinene co-treated with Ozone] results in increased oxidation of LRRC41 mRNA (PMID 32699268)
- [Air Pollutants results in increased abundance of [Acrolein co-treated with methacrylaldehyde co-treated with alpha-pinene co-treated with Ozone]] which results in increased oxidation of LRRC41 mRNA (PMID 32699268)
- [Acrolein co-treated with methacrylaldehyde co-treated with alpha-pinene co-treated with Ozone] results in decreased expression of LRRC58 mRNA (PMID 32699268)
- [Air Pollutants results in increased abundance of [Acrolein co-treated with methacrylaldehyde co-treated with alpha-pinene co-treated with Ozone]] which results in decreased expression of LRRC58 mRNA (PMID 32699268)
- [Acrolein co-treated with methacrylaldehyde co-treated with alpha-pinene co-treated with Ozone] results in decreased expression of LRRC8B mRNA (PMID 32699268)
- [Acrolein co-treated with methacrylaldehyde co-treated with Ozone] results in decreased expression of LRRC8B mRNA (PMID 32845096)
- [Air Pollutants results in increased abundance of [Acrolein co-treated with methacrylaldehyde co-treated with alpha-pinene co-treated with Ozone]] which results in decreased expression of LRRC8B mRNA (PMID 32699268)
- [Acrolein co-treated with methacrylaldehyde co-treated with alpha-pinene co-treated with Ozone] results in decreased expression of LRRFIP1 mRNA (PMID 32699268)
- [Air Pollutants results in increased abundance of [Acrolein co-treated with methacrylaldehyde co-treated with alpha-pinene co-treated with Ozone]] which results in decreased expression of LRRFIP1 mRNA (PMID 32699268)
- [Acrolein co-treated with methacrylaldehyde co-treated with alpha-pinene co-treated with Ozone] results in increased expression of LRTOMT mRNA (PMID 32699268)
- [Air Pollutants results in increased abundance of [Acrolein co-treated with methacrylaldehyde co-treated with alpha-pinene co-treated with Ozone]] which results in increased expression of LRTOMT mRNA (PMID 32699268)
- [Acrolein co-treated with methacrylaldehyde co-treated with alpha-pinene co-treated with Ozone] results in increased oxidation of LSG1 mRNA (PMID 32699268)
- [Air Pollutants results in increased abundance of [Acrolein co-treated with methacrylaldehyde co-treated with alpha-pinene co-treated with Ozone]] which results in increased oxidation of LSG1 mRNA (PMID 32699268)
- [Acrolein co-treated with methacrylaldehyde co-treated with alpha-pinene co-treated with Ozone] results in increased oxidation of LSM1 mRNA (PMID 32699268)
- [Air Pollutants results in increased abundance of [Acrolein co-treated with methacrylaldehyde co-treated with alpha-pinene co-treated with Ozone]] which results in increased oxidation of LSM1 mRNA (PMID 32699268)
- [Acrolein co-treated with methacrylaldehyde co-treated with alpha-pinene co-treated with Ozone] results in increased oxidation of LSM12 mRNA (PMID 32699268)
- [Air Pollutants results in increased abundance of [Acrolein co-treated with methacrylaldehyde co-treated with alpha-pinene co-treated with Ozone]] which results in increased oxidation of LSM12 mRNA (PMID 32699268)
- [Acrolein co-treated with methacrylaldehyde co-treated with alpha-pinene co-treated with Ozone] results in increased oxidation of LTA4H mRNA (PMID 32699268)
- [Air Pollutants results in increased abundance of [Acrolein co-treated with methacrylaldehyde co-treated with alpha-pinene co-treated with Ozone]] which results in increased oxidation of LTA4H mRNA (PMID 32699268)
- [Acrolein co-treated with methacrylaldehyde co-treated with alpha-pinene co-treated with Ozone] results in increased oxidation of LUC7L mRNA (PMID 32699268)
- [Air Pollutants results in increased abundance of [Acrolein co-treated with methacrylaldehyde co-treated with alpha-pinene co-treated with Ozone]] which results in increased oxidation of LUC7L mRNA (PMID 32699268)
- [Acrolein co-treated with methacrylaldehyde co-treated with Ozone] results in increased oxidation of LUC7L2 mRNA (PMID 32845096)
- [Acrolein co-treated with methacrylaldehyde co-treated with alpha-pinene co-treated with Ozone] results in decreased expression of LUC7L3 mRNA (PMID 32699268)
- [Air Pollutants results in increased abundance of [Acrolein co-treated with methacrylaldehyde co-treated with alpha-pinene co-treated with Ozone]] which results in decreased expression of LUC7L3 mRNA (PMID 32699268)
- [Acrolein co-treated with methacrylaldehyde co-treated with Ozone] results in increased oxidation of LYAR mRNA (PMID 32845096)
- [Acrolein co-treated with methacrylaldehyde co-treated with alpha-pinene co-treated with Ozone] results in decreased expression of LYPLA1 mRNA (PMID 32699268)
- [Air Pollutants results in increased abundance of [Acrolein co-treated with methacrylaldehyde co-treated with alpha-pinene co-treated with Ozone]] which results in decreased expression of LYPLA1 mRNA (PMID 32699268)
- [Acrolein co-treated with methacrylaldehyde co-treated with alpha-pinene co-treated with Ozone] results in decreased expression of and results in increased oxidation of MACF1 mRNA (PMID 32699268)
- [Acrolein co-treated with methacrylaldehyde co-treated with Ozone] results in decreased expression of and results in increased oxidation of MACF1 mRNA (PMID 32845096)
- [Air Pollutants results in increased abundance of [Acrolein co-treated with methacrylaldehyde co-treated with alpha-pinene co-treated with Ozone]] which results in decreased expression of and results in increased oxidation of MACF1 mRNA (PMID 32699268)
- [Acrolein co-treated with methacrylaldehyde co-treated with alpha-pinene co-treated with Ozone] results in increased oxidation of MAD1L1 mRNA (PMID 32699268)
- [Air Pollutants results in increased abundance of [Acrolein co-treated with methacrylaldehyde co-treated with alpha-pinene co-treated with Ozone]] which results in increased oxidation of MAD1L1 mRNA (PMID 32699268)
- [Acrolein co-treated with methacrylaldehyde co-treated with alpha-pinene co-treated with Ozone] results in increased oxidation of MADD mRNA (PMID 32699268)
- [Acrolein co-treated with methacrylaldehyde co-treated with Ozone] results in increased oxidation of MADD mRNA (PMID 32845096)
- [Air Pollutants results in increased abundance of [Acrolein co-treated with methacrylaldehyde co-treated with alpha-pinene co-treated with Ozone]] which results in increased oxidation of MADD mRNA (PMID 32699268)
- [Acrolein co-treated with methacrylaldehyde co-treated with alpha-pinene co-treated with Ozone] results in increased oxidation of MAF1 mRNA (PMID 32699268)
- [Air Pollutants results in increased abundance of [Acrolein co-treated with methacrylaldehyde co-treated with alpha-pinene co-treated with Ozone]] which results in increased oxidation of MAF1 mRNA (PMID 32699268)
- [Acrolein co-treated with methacrylaldehyde co-treated with alpha-pinene co-treated with Ozone] results in decreased expression of MAFG mRNA (PMID 32699268)
- [Air Pollutants results in increased abundance of [Acrolein co-treated with methacrylaldehyde co-treated with alpha-pinene co-treated with Ozone]] which results in decreased expression of MAFG mRNA (PMID 32699268)
- [Acrolein co-treated with methacrylaldehyde co-treated with alpha-pinene co-treated with Ozone] results in increased oxidation of MAFK mRNA (PMID 32699268)
- [Air Pollutants results in increased abundance of [Acrolein co-treated with methacrylaldehyde co-treated with alpha-pinene co-treated with Ozone]] which results in increased oxidation of MAFK mRNA (PMID 32699268)
- [Acrolein co-treated with methacrylaldehyde co-treated with alpha-pinene co-treated with Ozone] results in increased oxidation of MAIP1 mRNA (PMID 32699268)
- [Air Pollutants results in increased abundance of [Acrolein co-treated with methacrylaldehyde co-treated with alpha-pinene co-treated with Ozone]] which results in increased oxidation of MAIP1 mRNA (PMID 32699268)
- [Acrolein co-treated with methacrylaldehyde co-treated with alpha-pinene co-treated with Ozone] results in increased oxidation of MALT1 mRNA (PMID 32699268)
- [Air Pollutants results in increased abundance of [Acrolein co-treated with methacrylaldehyde co-treated with alpha-pinene co-treated with Ozone]] which results in increased oxidation of MALT1 mRNA (PMID 32699268)
- [Acrolein co-treated with methacrylaldehyde co-treated with alpha-pinene co-treated with Ozone] results in increased oxidation of MAN1A2 mRNA (PMID 32699268)
- [Acrolein co-treated with methacrylaldehyde co-treated with Ozone] results in increased expression of MAN1A2 mRNA (PMID 32845096)
- [Air Pollutants results in increased abundance of [Acrolein co-treated with methacrylaldehyde co-treated with alpha-pinene co-treated with Ozone]] which results in increased oxidation of MAN1A2 mRNA (PMID 32699268)
- [Acrolein co-treated with methacrylaldehyde co-treated with Ozone] results in increased oxidation of MAN1B1 mRNA (PMID 32845096)
- [Acrolein co-treated with methacrylaldehyde co-treated with alpha-pinene co-treated with Ozone] results in increased oxidation of MAN2C1 mRNA (PMID 32699268)
- [Air Pollutants results in increased abundance of [Acrolein co-treated with methacrylaldehyde co-treated with alpha-pinene co-treated with Ozone]] which results in increased oxidation of MAN2C1 mRNA (PMID 32699268)
- [Acrolein co-treated with methacrylaldehyde co-treated with alpha-pinene co-treated with Ozone] results in increased oxidation of MAP2K1 mRNA (PMID 32699268)
- [Air Pollutants results in increased abundance of [Acrolein co-treated with methacrylaldehyde co-treated with alpha-pinene co-treated with Ozone]] which results in increased oxidation of MAP2K1 mRNA (PMID 32699268)
- [Acrolein co-treated with methacrylaldehyde co-treated with Ozone] results in increased oxidation of MAP2K2 mRNA (PMID 32845096)
- [Acrolein co-treated with methacrylaldehyde co-treated with alpha-pinene co-treated with Ozone] results in decreased expression of and results in increased oxidation of MAP3K11 mRNA (PMID 32699268)
- [Air Pollutants results in increased abundance of [Acrolein co-treated with methacrylaldehyde co-treated with alpha-pinene co-treated with Ozone]] which results in decreased expression of and results in increased oxidation of MAP3K11 mRNA (PMID 32699268)
- [Acrolein co-treated with methacrylaldehyde co-treated with alpha-pinene co-treated with Ozone] results in increased expression of MAP3K20 mRNA (PMID 32699268)
- [Air Pollutants results in increased abundance of [Acrolein co-treated with methacrylaldehyde co-treated with alpha-pinene co-treated with Ozone]] which results in increased expression of MAP3K20 mRNA (PMID 32699268)
- [Acrolein co-treated with methacrylaldehyde co-treated with alpha-pinene co-treated with Ozone] results in decreased expression of MAP3K7CL mRNA (PMID 32699268)
- [Acrolein co-treated with methacrylaldehyde co-treated with Ozone] results in decreased expression of MAP3K7CL mRNA (PMID 32845096)
- [Air Pollutants results in increased abundance of [Acrolein co-treated with methacrylaldehyde co-treated with alpha-pinene co-treated with Ozone]] which results in decreased expression of MAP3K7CL mRNA (PMID 32699268)
- [Acrolein co-treated with methacrylaldehyde co-treated with alpha-pinene co-treated with Ozone] results in increased expression of MAP4K4 mRNA (PMID 32699268)
- [Air Pollutants results in increased abundance of [Acrolein co-treated with methacrylaldehyde co-treated with alpha-pinene co-treated with Ozone]] which results in increased expression of MAP4K4 mRNA (PMID 32699268)
- [Acrolein co-treated with methacrylaldehyde co-treated with alpha-pinene co-treated with Ozone] results in increased oxidation of MAP7 mRNA (PMID 32699268)
- [Air Pollutants results in increased abundance of [Acrolein co-treated with methacrylaldehyde co-treated with alpha-pinene co-treated with Ozone]] which results in increased oxidation of MAP7 mRNA (PMID 32699268)
- [Acrolein co-treated with methacrylaldehyde co-treated with alpha-pinene co-treated with Ozone] results in decreased expression of MAPK11 mRNA (PMID 32699268)
- [Air Pollutants results in increased abundance of [Acrolein co-treated with methacrylaldehyde co-treated with alpha-pinene co-treated with Ozone]] which results in decreased expression of MAPK11 mRNA (PMID 32699268)
- [Acrolein co-treated with methacrylaldehyde co-treated with alpha-pinene co-treated with Ozone] results in decreased expression of MAPKAPK3 mRNA (PMID 32699268)
- [Air Pollutants results in increased abundance of [Acrolein co-treated with methacrylaldehyde co-treated with alpha-pinene co-treated with Ozone]] which results in decreased expression of MAPKAPK3 mRNA (PMID 32699268)
- [Acrolein co-treated with methacrylaldehyde co-treated with alpha-pinene co-treated with Ozone] results in increased oxidation of MARK3 mRNA (PMID 32699268)
- [Air Pollutants results in increased abundance of [Acrolein co-treated with methacrylaldehyde co-treated with alpha-pinene co-treated with Ozone]] which results in increased oxidation of MARK3 mRNA (PMID 32699268)
- [Acrolein co-treated with methacrylaldehyde co-treated with alpha-pinene co-treated with Ozone] results in increased oxidation of MAT2B mRNA (PMID 32699268)
- [Air Pollutants results in increased abundance of [Acrolein co-treated with methacrylaldehyde co-treated with alpha-pinene co-treated with Ozone]] which results in increased oxidation of MAT2B mRNA (PMID 32699268)
- [Acrolein co-treated with methacrylaldehyde co-treated with alpha-pinene co-treated with Ozone] results in increased oxidation of MATR3 mRNA (PMID 32699268)
- [Air Pollutants results in increased abundance of [Acrolein co-treated with methacrylaldehyde co-treated with alpha-pinene co-treated with Ozone]] which results in increased oxidation of MATR3 mRNA (PMID 32699268)
- [Acrolein co-treated with methacrylaldehyde co-treated with alpha-pinene co-treated with Ozone] results in increased expression of and results in increased oxidation of MBD1 mRNA (PMID 32699268)
- [Air Pollutants results in increased abundance of [Acrolein co-treated with methacrylaldehyde co-treated with alpha-pinene co-treated with Ozone]] which results in increased expression of and results in increased oxidation of MBD1 mRNA (PMID 32699268)
- [Acrolein co-treated with methacrylaldehyde co-treated with alpha-pinene co-treated with Ozone] results in increased expression of MBD2 mRNA (PMID 32699268)
- [Acrolein co-treated with methacrylaldehyde co-treated with Ozone] results in increased expression of MBD2 mRNA (PMID 32845096)
- [Air Pollutants results in increased abundance of [Acrolein co-treated with methacrylaldehyde co-treated with alpha-pinene co-treated with Ozone]] which results in increased expression of MBD2 mRNA (PMID 32699268)
- [Acrolein co-treated with methacrylaldehyde co-treated with alpha-pinene co-treated with Ozone] results in decreased expression of and results in increased oxidation of MBNL1 mRNA (PMID 32699268)
- [Acrolein co-treated with methacrylaldehyde co-treated with Ozone] results in decreased expression of MBNL1 mRNA (PMID 32845096)
- [Air Pollutants results in increased abundance of [Acrolein co-treated with methacrylaldehyde co-treated with alpha-pinene co-treated with Ozone]] which results in decreased expression of and results in increased oxidation of MBNL1 mRNA (PMID 32699268)
- [Acrolein co-treated with methacrylaldehyde co-treated with alpha-pinene co-treated with Ozone] results in increased oxidation of MBP mRNA (PMID 32699268)
- [Air Pollutants results in increased abundance of [Acrolein co-treated with methacrylaldehyde co-treated with alpha-pinene co-treated with Ozone]] which results in increased oxidation of MBP mRNA (PMID 32699268)
- [Acrolein co-treated with methacrylaldehyde co-treated with alpha-pinene co-treated with Ozone] results in decreased expression of and results in increased oxidation of MCFD2 mRNA (PMID 32699268)
- [Air Pollutants results in increased abundance of [Acrolein co-treated with methacrylaldehyde co-treated with alpha-pinene co-treated with Ozone]] which results in decreased expression of and results in increased oxidation of MCFD2 mRNA (PMID 32699268)
- [Acrolein co-treated with methacrylaldehyde co-treated with alpha-pinene co-treated with Ozone] results in increased oxidation of MCM2 mRNA (PMID 32699268)
- [Air Pollutants results in increased abundance of [Acrolein co-treated with methacrylaldehyde co-treated with alpha-pinene co-treated with Ozone]] which results in increased oxidation of MCM2 mRNA (PMID 32699268)
- [Acrolein co-treated with methacrylaldehyde co-treated with alpha-pinene co-treated with Ozone] results in increased oxidation of MCM5 mRNA (PMID 32699268)
- [Air Pollutants results in increased abundance of [Acrolein co-treated with methacrylaldehyde co-treated with alpha-pinene co-treated with Ozone]] which results in increased oxidation of MCM5 mRNA (PMID 32699268)
- [Acrolein co-treated with methacrylaldehyde co-treated with alpha-pinene co-treated with Ozone] results in increased oxidation of MCM6 mRNA (PMID 32699268)
- [Air Pollutants results in increased abundance of [Acrolein co-treated with methacrylaldehyde co-treated with alpha-pinene co-treated with Ozone]] which results in increased oxidation of MCM6 mRNA (PMID 32699268)
- [Acrolein co-treated with methacrylaldehyde co-treated with alpha-pinene co-treated with Ozone] results in increased oxidation of MCU mRNA (PMID 32699268)
- [Air Pollutants results in increased abundance of [Acrolein co-treated with methacrylaldehyde co-treated with alpha-pinene co-treated with Ozone]] which results in increased oxidation of MCU mRNA (PMID 32699268)
- [Acrolein co-treated with methacrylaldehyde co-treated with alpha-pinene co-treated with Ozone] affects the expression of MDM4 mRNA (PMID 32699268)
- [Acrolein co-treated with methacrylaldehyde co-treated with Ozone] results in increased expression of MDM4 mRNA (PMID 32845096)
- [Air Pollutants results in increased abundance of [Acrolein co-treated with methacrylaldehyde co-treated with alpha-pinene co-treated with Ozone]] which affects the expression of MDM4 mRNA (PMID 32699268)
- [Acrolein co-treated with methacrylaldehyde co-treated with alpha-pinene co-treated with Ozone] results in decreased expression of and results in increased oxidation of MDN1 mRNA (PMID 32699268)
- [Air Pollutants results in increased abundance of [Acrolein co-treated with methacrylaldehyde co-treated with alpha-pinene co-treated with Ozone]] which results in decreased expression of and results in increased oxidation of MDN1 mRNA (PMID 32699268)
- [Acrolein co-treated with methacrylaldehyde co-treated with alpha-pinene co-treated with Ozone] results in increased expression of ME2 mRNA (PMID 32699268)
- [Air Pollutants results in increased abundance of [Acrolein co-treated with methacrylaldehyde co-treated with alpha-pinene co-treated with Ozone]] which results in increased expression of ME2 mRNA (PMID 32699268)
- [Acrolein co-treated with methacrylaldehyde co-treated with alpha-pinene co-treated with Ozone] results in increased oxidation of MEA1 mRNA (PMID 32699268)
- [Air Pollutants results in increased abundance of [Acrolein co-treated with methacrylaldehyde co-treated with alpha-pinene co-treated with Ozone]] which results in increased oxidation of MEA1 mRNA (PMID 32699268)
- [Acrolein co-treated with methacrylaldehyde co-treated with alpha-pinene co-treated with Ozone] results in decreased expression of and results in increased oxidation of MECP2 mRNA (PMID 32699268)
- [Air Pollutants results in increased abundance of [Acrolein co-treated with methacrylaldehyde co-treated with alpha-pinene co-treated with Ozone]] which results in decreased expression of and results in increased oxidation of MECP2 mRNA (PMID 32699268)
- [Acrolein co-treated with methacrylaldehyde co-treated with alpha-pinene co-treated with Ozone] results in increased expression of MECR mRNA (PMID 32699268)
- [Air Pollutants results in increased abundance of [Acrolein co-treated with methacrylaldehyde co-treated with alpha-pinene co-treated with Ozone]] which results in increased expression of MECR mRNA (PMID 32699268)
- [Acrolein co-treated with methacrylaldehyde co-treated with alpha-pinene co-treated with Ozone] results in increased oxidation of MED22 mRNA (PMID 32699268)
- [Air Pollutants results in increased abundance of [Acrolein co-treated with methacrylaldehyde co-treated with alpha-pinene co-treated with Ozone]] which results in increased oxidation of MED22 mRNA (PMID 32699268)
- [Acrolein co-treated with methacrylaldehyde co-treated with alpha-pinene co-treated with Ozone] results in increased expression of MED23 mRNA (PMID 32699268)
- [Air Pollutants results in increased abundance of [Acrolein co-treated with methacrylaldehyde co-treated with alpha-pinene co-treated with Ozone]] which results in increased expression of MED23 mRNA (PMID 32699268)
- [Acrolein co-treated with methacrylaldehyde co-treated with alpha-pinene co-treated with Ozone] results in increased oxidation of MED29 mRNA (PMID 32699268)
- [Air Pollutants results in increased abundance of [Acrolein co-treated with methacrylaldehyde co-treated with alpha-pinene co-treated with Ozone]] which results in increased oxidation of MED29 mRNA (PMID 32699268)
- [Acrolein co-treated with methacrylaldehyde co-treated with alpha-pinene co-treated with Ozone] results in decreased expression of MEF2A mRNA (PMID 32699268)
- [Acrolein co-treated with methacrylaldehyde co-treated with Ozone] results in decreased expression of MEF2A mRNA (PMID 32845096)
- [Air Pollutants results in increased abundance of [Acrolein co-treated with methacrylaldehyde co-treated with alpha-pinene co-treated with Ozone]] which results in decreased expression of MEF2A mRNA (PMID 32699268)
- [Acrolein co-treated with methacrylaldehyde co-treated with alpha-pinene co-treated with Ozone] results in increased oxidation of MEGF8 mRNA (PMID 32699268)
- [Air Pollutants results in increased abundance of [Acrolein co-treated with methacrylaldehyde co-treated with alpha-pinene co-treated with Ozone]] which results in increased oxidation of MEGF8 mRNA (PMID 32699268)
- [Acrolein co-treated with methacrylaldehyde co-treated with alpha-pinene co-treated with Ozone] results in increased oxidation of MEST mRNA (PMID 32699268)
- [Air Pollutants results in increased abundance of [Acrolein co-treated with methacrylaldehyde co-treated with alpha-pinene co-treated with Ozone]] which results in increased oxidation of MEST mRNA (PMID 32699268)
- [Acrolein co-treated with methacrylaldehyde co-treated with alpha-pinene co-treated with Ozone] results in increased oxidation of METTL17 mRNA (PMID 32699268)
- [Air Pollutants results in increased abundance of [Acrolein co-treated with methacrylaldehyde co-treated with alpha-pinene co-treated with Ozone]] which results in increased oxidation of METTL17 mRNA (PMID 32699268)
- [Acrolein co-treated with methacrylaldehyde co-treated with alpha-pinene co-treated with Ozone] results in decreased expression of METTL18 mRNA (PMID 32699268)
- [Air Pollutants results in increased abundance of [Acrolein co-treated with methacrylaldehyde co-treated with alpha-pinene co-treated with Ozone]] which results in decreased expression of METTL18 mRNA (PMID 32699268)
